Participants:
- decane: CHEBI:41808; formula C10H22, charge 0; SMILES CCCCCCCCCC
- reduced [NADPH--hemoprotein reductase]: GENERIC:11964; reactive part FMNH2 (CHEBI:57618)
- O2 [dioxygen]: CHEBI:15379; formula O2, charge 0; SMILES O=O
- 3-decanol [decan-3-ol]: CHEBI:195405; formula C10H22O, charge 0; SMILES CCCCCCCC(O)CC
- oxidized [NADPH--hemoprotein reductase]: GENERIC:11965; reactive part FMN (CHEBI:58210)
- H2O [water]: CHEBI:15377; formula H2O, charge 0; SMILES O
- H(+) [hydron]: CHEBI:15378; formula H, charge 1; SMILES [H+]
Reaction SMILES (left to right): CCCCCCCCCC.CC1=C(C)C=C2C(=C1)NC1=C(NC(=O)NC1=O)N2C[C@H](O)[C@H](O)[C@H](O)COP(=O)([O-])[O-].O=O>>CCCCCCCC(O)CC.CC1=C(C)C=C2C(=C1)/N=C1/C(=O)[N-]C(=O)N=C1N2C[C@H](O)[C@H](O)[C@H](O)COP(=O)([O-])[O-].[H]O[H].[H+]
Status: approved, chemically balanced.

Enzymes curated in Swiss-Prot (1 proteins, 1 organisms):
- Aspergillus terreus (strain NIH 2624 / FGSC A1156): CYP505E3, Self-sufficient cytochrome P450 monooxygenase CYP505E3 (Q0D1W9; physiological direction left-to-right; experimental; PMID:32147902)

Literature: PMID:32147902

These participants make up RHEA:76735: decane + reduced [NADPH--hemoprotein reductase] + O2 = 3-decanol + oxidized [NADPH--hemoprotein reductase] + H2O + H(+)
